Hsp90aa1 (MGI:MGI:96250)
GO-CAM causal activity model. Organism: Mus musculus.

Annotated activities:
- Hsp90aa1 has identical protein binding; input Hsp90aa1 [PMID 12885400]
- Hsp90aa1 has protein binding; input Nr3c1 [PMID 12885400]
- Hsp90aa1 has protein binding; input Zmynd10 [PMID 29916806]
- Hsp90aa1 has protein binding; input Itgb1bp2 [PMID 23184943]
- Hsp90aa1 has protein binding; input Dnah5 [PMID 29916806]
- Hsp90aa1 has protein binding; input Rabl2; occurs in testis [PMID 23055941]
- Hsp90aa1 has protein binding; input Nr1i3 [PMID 12885400]
- Hsp90aa1 has protein binding; input Hectd1 [PMID 22431752]
Other statements:
- Hsp90aa1 (located in cytoplasm) [PMID 17908927]
- Hsp90aa1 (located in cytosol) [PMID 17923681]
- Hsp90aa1 (located in intracellular anatomical structure (part of central nervous system)) [PMID 9122205]
- PR:000044494 (located in cytoplasm (part of head mesenchyme)) [PMID 22431752]
- PR:000044494 (located in nucleus (part of head mesenchyme)) [PMID 22431752]
- PR:000044511 (located in ruffle membrane (part of head mesenchyme)) [PMID 22431752]